Organism: Homo sapiens

## Subunits
Mediator of RNA polymerase II transcription subunit 14 (MED14, UniProt O60244). Component of the Mediator complex, a coactivator involved in the regulated transcription of nearly all RNA polymerase II-dependent genes. Mediator functions as a bridge to convey information from gene-specific regulatory proteins to the basal RNA polymerase II transcription machinery. Mediator is recruited to promoters by direct interactions with regulatory proteins and serves as a scaffold for the assembly of a functional preinitiation complex with RNA polymerase II and the general transcription factors.
Mediator of RNA polymerase II transcription subunit 15 (MED15, UniProt Q96RN5). Component of the Mediator complex, a coactivator involved in the regulated transcription of nearly all RNA polymerase II-dependent genes. Mediator functions as a bridge to convey information from gene-specific regulatory proteins to the basal RNA polymerase II transcription machinery. Mediator is recruited to promoters by direct interactions with regulatory proteins and serves as a scaffold for the assembly of a functional preinitiation complex with RNA polymerase II and the general transcription factors. Required for cholesterol-dependent gene regulation. Positively regulates the Nodal signaling pathway.
Mediator of RNA polymerase II transcription subunit 16 (MED16, UniProt Q9Y2X0). Component of the Mediator complex, a coactivator involved in the regulated transcription of nearly all RNA polymerase II-dependent genes. Mediator functions as a bridge to convey information from gene-specific regulatory proteins to the basal RNA polymerase II transcription machinery. Mediator is recruited to promoters by direct interactions with regulatory proteins and serves as a scaffold for the assembly of a functional preinitiation complex with RNA polymerase II and the general transcription factors.
Mediator of RNA polymerase II transcription subunit 17 (MED17, UniProt Q9NVC6). Component of the Mediator complex, a coactivator involved in the regulated transcription of nearly all RNA polymerase II-dependent genes. Mediator functions as a bridge to convey information from gene-specific regulatory proteins to the basal RNA polymerase II transcription machinery. Mediator is recruited to promoters by direct interactions with regulatory proteins and serves as a scaffold for the assembly of a functional preinitiation complex with RNA polymerase II and the general transcription factors.
Mediator of RNA polymerase II transcription subunit 18 (MED18, UniProt Q9BUE0). Component of the Mediator complex, a coactivator involved in the regulated transcription of nearly all RNA polymerase II-dependent genes. Mediator functions as a bridge to convey information from gene-specific regulatory proteins to the basal RNA polymerase II transcription machinery. Mediator is recruited to promoters by direct interactions with regulatory proteins and serves as a scaffold for the assembly of a functional preinitiation complex with RNA polymerase II and the general transcription factors.
Mediator of RNA polymerase II transcription subunit 23 (MED23, UniProt Q9ULK4). Required for transcriptional activation subsequent to the assembly of the preinitiation complex (By similarity). Component of the Mediator complex, a coactivator involved in the regulated transcription of nearly all RNA polymerase II-dependent genes. Mediator functions as a bridge to convey information from gene-specific regulatory proteins to the basal RNA polymerase II transcription machinery. Mediator is recruited to promoters by direct interactions with regulatory proteins and serves as a scaffold for the assembly of a functional preinitiation complex with RNA polymerase II and the general transcription factors. Required for transcriptional activation by adenovirus E1A protein. Required for ELK1-dependent transcriptional activation in response to activated Ras signaling.
Mediator of RNA polymerase II transcription subunit 24 (MED24, UniProt O75448). Component of the Mediator complex, a coactivator involved in the regulated transcription of nearly all RNA polymerase II-dependent genes. Mediator functions as a bridge to convey information from gene-specific regulatory proteins to the basal RNA polymerase II transcription machinery. Mediator is recruited to promoters by direct interactions with regulatory proteins and serves as a scaffold for the assembly of a functional preinitiation complex with RNA polymerase II and the general transcription factors.
Mediator of RNA polymerase II transcription subunit 4 (MED4, UniProt Q9NPJ6). Component of the Mediator complex, a coactivator involved in the regulated transcription of nearly all RNA polymerase II-dependent genes. Mediator functions as a bridge to convey information from gene-specific regulatory proteins to the basal RNA polymerase II transcription machinery. Mediator is recruited to promoters by direct interactions with regulatory proteins and serves as a scaffold for the assembly of a functional preinitiation complex with RNA polymerase II and the general transcription factors.
Mediator of RNA polymerase II transcription subunit 6 (MED6, UniProt O75586). Component of the Mediator complex, a coactivator involved in the regulated transcription of nearly all RNA polymerase II-dependent genes. Mediator functions as a bridge to convey information from gene-specific regulatory proteins to the basal RNA polymerase II transcription machinery. Mediator is recruited to promoters by direct interactions with regulatory proteins and serves as a scaffold for the assembly of a functional preinitiation complex with RNA polymerase II and the general transcription factors.
Mediator of RNA polymerase II transcription subunit 7 (MED7, UniProt O43513). Component of the Mediator complex, a coactivator involved in the regulated transcription of nearly all RNA polymerase II-dependent genes. Mediator functions as a bridge to convey information from gene-specific regulatory proteins to the basal RNA polymerase II transcription machinery. Mediator is recruited to promoters by direct interactions with regulatory proteins and serves as a scaffold for the assembly of a functional preinitiation complex with RNA polymerase II and the general transcription factors.

Enzyme or complex: CRSP-Mediator 2 complex